Pathway figure: Piece of the Puzzle—Possible Mechanisms for Why Low Dietary EPA and DHA Cause Hepatic Lipid Accumulation in Atlantic Salmon (Salmo salar)
Paper: A Piece of the Puzzle—Possible Mechanisms for Why Low Dietary EPA and DHA Cause Hepatic Lipid Accumulation in Atlantic Salmon (Salmo salar). Bjørg Kristine Hundal, et al. Metabolites. 2022 Feb;12(2):159. PMC8877222, F3

Caption: Illustration of how the tricarboxylic acid (TCA) cycle, pentose phosphate pathway, branched chain amino acid (BCAA) catabolism, fatty acid (FA) synthesis and β-oxidation are linked together in the cell.
